MNXR195476: isopentenyl-diphosphate:NAD+ oxidoreductase

Reaction: NADH + (2E)-4-hydroxy-3-methylbut-2-enyl diphosphate + H(+) = isopentenyl diphosphate + NAD(+) + H2O
Mass and charge balanced.
Compounds:
- NADH (MNXM10; chebi:57945), C21H27N7O14P2, charge -2, SMILES NC(=O)C1=CN([C@@H]2O[C@H](COP(=O)([O-])OP(=O)([O-])OC[C@H]3O[C@@H](N4C=NC5=C4N=CN=C5N)[C@H](O)[C@@H]3O)[C@@H](O)[C@H]2O)C=CC1
- (2E)-4-hydroxy-3-methylbut-2-enyl diphosphate (MNXM1370498; chebi:128753), C5H9O8P2, charge -3, SMILES C/C(=C\COP(=O)([O-])OP(=O)([O-])[O-])CO
- H(+) (MNXM1; mnx:PROTON), H, charge 1, SMILES [H+]
- isopentenyl diphosphate (MNXM83; chebi:128769), C5H9O7P2, charge -3, SMILES C=C(C)CCOP(=O)([O-])OP(=O)([O-])[O-]
- NAD(+) (MNXM8; chebi:57540), C21H26N7O14P2, charge -1, SMILES NC(=O)C1=CC=C[N+]([C@@H]2O[C@H](COP(=O)([O-])OP(=O)([O-])OC[C@H]3O[C@@H](N4C=NC5=C4N=CN=C5N)[C@H](O)[C@@H]3O)[C@@H](O)[C@H]2O)=C1
- H2O (WATER; mnx:WATER), H2O, charge 0, SMILES [H]O[H]
EC numbers: 1.17.1.2 (Transferred entry: 1.17.7.4)

The same reaction in each source database:
- ModelSEED rxn08756 (isopentenyl-diphosphate:NAD+ oxidoreductase; (E)-4-hydroxy-3-methylbut-2-en-1-yl diphosphate reductase; 1-hydroxy-2-methyl-2-(E)-butenyl 4-diphosphate reductase (ipdp); 1-hydroxy-2-methyl-2--E-butenyl4-diphosphatereductase(ipdp); 4-hydroxy-3-methylbut-2-enyl diphosphate reductase; HMBPP reductase; IspH; LytB; LytB/IspH; R08209; isopentenyl-diphosphate:NAD(P)+ oxidoreductase; isopentenyl-diphosphate:NADP+ oxidoreductase): NADH + H+ + 1-Hydroxy-2-methyl-2-butenyl 4-diphosphate = H2O + NAD + Isopentenyldiphosphate
- ModelSEED rxn19957 ((E)-4-hydroxy-3-methylbut-2-en-1-yl diphosphate reductase; 1-hydroxy-2-methyl-2-(E)-butenyl 4-diphosphate reductase (ipdp); 1-hydroxy-2-methyl-2--E-butenyl4-diphosphatereductase(ipdp); 4-hydroxy-3-methylbut-2-enyl diphosphate reductase; HMBPP reductase; ISPH2-RXN.d.metaexp.NAD_NADH; IspH; LytB; LytB/IspH; isopentenyl-diphosphate:NAD(P)+ oxidoreductase; isopentenyl-diphosphate:NAD+ oxidoreductase; isopentenyl-diphosphate:NADP+ oxidoreductase): H2O + NAD + Isopentenyldiphosphate = NADH + H+ + 1-Hydroxy-2-methyl-2-butenyl 4-diphosphate
